MNXR187469: mannosyl-oligosaccharide 1,2-alpha-mannosidase

Reaction: N(4)-(alpha-D-Man-(1->3)-[alpha-D-Man-(1->3)-[alpha-D-Man-(1->6)]-alpha-D-Man-(1->6)]-beta-D-Man-(1->4)-beta-D-GlcNAc-(1->4)-beta-D-GlcNAc)-L-Asn residue (MNXM698) + beta-D-mannose (MNXM731842) = Man6(GlcNAc)2-[protein] (isomer 6A1,2B1) (MNXM743933) + H2O (WATER)
Mass and charge balanced.
Compounds:
- N(4)-(alpha-D-Man-(1->3)-[alpha-D-Man-(1->3)-[alpha-D-Man-(1->6)]-alpha-D-Man-(1->6)]-beta-D-Man-(1->4)-beta-D-GlcNAc-(1->4)-beta-D-GlcNAc)-L-Asn residue (MNXM698; chebi:59087), C50H82N4O37*2, charge 0, SMILES [*]N[C@@H](CC(=O)N[C@@H]1O[C@H](CO)[C@@H](O[C@@H]2O[C@H](CO)[C@@H](O[C@@H]3O[C@H](CO[C@H]4O[C@H](CO[C@H]5O[C@H](CO)[C@@H](O)[C@H](O)[C@@H]5O)[C@@H](O)[C@H](O[C@H]5O[C@H](CO)[C@@H](O)[C@H](O)[C@@H]5O)[C@@H]4O)[C@@H](O)[C@H](O[C@H]4O[C@H](CO)[C@@H](O)[C@H](O)[C@@H]4O)[C@@H]3O)[C@H](O)[C@H]2NC(C)=O)[C@H](O)[C@H]1NC(C)=O)C([*])=O
- beta-D-mannose (MNXM731842; chebi:28563), C6H12O6, charge 0, SMILES OC[C@H]1O[C@@H](O)[C@@H](O)[C@@H](O)[C@@H]1O
- Man6(GlcNAc)2-[protein] (isomer 6A1,2B1) (MNXM743933; metacycM:Man6GlcNAc2-protein-A12B1), C56H92N4O42*2, charge 0, SMILES [*]N[C@@H](CC(=O)N[C@@H]1O[C@H](CO)[C@@H](O[C@@H]2O[C@H](CO)[C@@H](O[C@@H]3O[C@H](CO[C@H]4O[C@H](CO[C@H]5O[C@H](CO)[C@@H](O)[C@H](O)[C@@H]5O[C@H]5O[C@H](CO)[C@@H](O)[C@H](O)[C@@H]5O)[C@@H](O)[C@H](O[C@H]5O[C@H](CO)[C@@H](O)[C@H](O)[C@@H]5O)[C@@H]4O)[C@@H](O)[C@H](O[C@H]4O[C@H](CO)[C@@H](O)[C@H](O)[C@@H]4O)[C@@H]3O)[C@H](O)[C@H]2NC(C)=O)[C@H](O)[C@H]1NC(C)=O)C([*])=O
- H2O (WATER; mnx:WATER), H2O, charge 0, SMILES [H]O[H]
EC numbers: 3.2.1.113 (mannosyl-oligosaccharide 1,2-alpha-mannosidase)

The same reaction in each source database:
- MetaCyc RXN-18928: Man6(GlcNAc)2-[protein] (isomer 6A1,2B1) + H2O => Man5(GlcNAc)2-[protein] (isomer 5A1,2) + beta-D-mannopyranose
- ModelSEED rxn47484: H2O + Man6GlcNAc2-protein-A12B1 = beta-D-Mannose + Mannosyl5-N-Glycans
